Increase, ammonium (NH4+) leads to Decrease, surfactant
Key event relationship 1487, AOP-Wiki
Upstream event: Increase, ammonium (NH4+)
Downstream event: Decrease, surfactant

Part of:
- Gastric ulcer formation (AOP 217)
- Helicobacter pylori to gastric ulcer (AOP 229)